Curated chemical-gene interactions, Comparative Toxicogenomics Database
Organism: organism not stated

The compound results in increased expression of mRNA:
- HBEGF (PMID 10972674)

The compound results in increased expression of protein:
- HBEGF (PMID 10972674)

Compound: Puromycin Aminonucleoside (MeSH D011692)
